Caption: Enzymatic mechanisms involved in the formation and transformation of oestrogens in human breast cancer. The sulphatase pathway (A) is quantitatively 100–500 times more powerful and superior to the aromatase pathway (B). HSD, hydroxysteroid dehydrogenase.
Paper: Tibolone and breast cancer. C Tamer Erel, et al. Postgrad Med J. 2006 Oct;82(972):658-662. PMC2653908, F2
Pathway figure: Tibolone and breast cancer
